2,2-(2-chlorophenyl-4'-chlorophenyl)-1,1-dichloroethene
Homo sapiens, Comparative Toxicogenomics Database, MeSH C054919

2,2-(2-chlorophenyl-4'-chlorophenyl)-1,1-dichloroethene binds to protein:
- AR, ESR1, PGR (PMID 14579009)
- GPER1 (PMID 17088055)
- RARB (PMID 32278787)

2,2-(2-chlorophenyl-4'-chlorophenyl)-1,1-dichloroethene results in increased activity of protein:
- CREBBP (PMID 22609851)
- NR1I3 (PMID 28927721)

2,2-(2-chlorophenyl-4'-chlorophenyl)-1,1-dichloroethene results in increased expression of protein:
- PTGS2 (PMID 23132776)

Interactions in context:
- [Dichlorodiphenyldichloroethane co-treated with Dichlorodiphenyl Dichloroethylene co-treated with 2,2-(2-chlorophenyl-4'-chlorophenyl)-1,1-dichloroethene co-treated with Aldrin co-treated with Dieldrin] results in increased expression of ACVR1C mRNA (PMID 19422813)
- [Dichlorodiphenyldichloroethane co-treated with Dichlorodiphenyl Dichloroethylene co-treated with 2,2-(2-chlorophenyl-4'-chlorophenyl)-1,1-dichloroethene co-treated with Aldrin co-treated with Dieldrin] results in increased expression of ACVRL1 mRNA (PMID 19422813)
- [Dichlorodiphenyldichloroethane co-treated with Dichlorodiphenyl Dichloroethylene co-treated with 2,2-(2-chlorophenyl-4'-chlorophenyl)-1,1-dichloroethene co-treated with Aldrin co-treated with Dieldrin] results in increased expression of ALK mRNA (PMID 19422813)
- 2,2-(2-chlorophenyl-4'-chlorophenyl)-1,1-dichloroethene binds to and results in decreased activity of AR protein (PMID 9705896)
- 2,2-(2-chlorophenyl-4'-chlorophenyl)-1,1-dichloroethene inhibits the reaction [Dihydrotestosterone binds to AR protein] (PMID 14579009)
- 2,2-(2-chlorophenyl-4'-chlorophenyl)-1,1-dichloroethene inhibits the reaction [Metribolone results in increased activity of AR protein] (PMID 18324785)
- [Dichlorodiphenyldichloroethane co-treated with Dichlorodiphenyl Dichloroethylene co-treated with 2,2-(2-chlorophenyl-4'-chlorophenyl)-1,1-dichloroethene co-treated with Aldrin co-treated with Dieldrin] results in increased expression of ERBB3 mRNA (PMID 19422813)
- 2,2-(2-chlorophenyl-4'-chlorophenyl)-1,1-dichloroethene inhibits the reaction [Estradiol binds to ESR1 protein] (PMID 14579009)
- [Dichlorodiphenyldichloroethane co-treated with Dichlorodiphenyl Dichloroethylene co-treated with 2,2-(2-chlorophenyl-4'-chlorophenyl)-1,1-dichloroethene co-treated with Aldrin co-treated with Dieldrin] results in increased expression of KIT mRNA (PMID 19422813)
- [Dichlorodiphenyldichloroethane co-treated with Dichlorodiphenyl Dichloroethylene co-treated with 2,2-(2-chlorophenyl-4'-chlorophenyl)-1,1-dichloroethene co-treated with Aldrin co-treated with Dieldrin] results in increased expression of PDGFRA mRNA (PMID 19422813)
- [Dichlorodiphenyldichloroethane co-treated with Dichlorodiphenyl Dichloroethylene co-treated with 2,2-(2-chlorophenyl-4'-chlorophenyl)-1,1-dichloroethene co-treated with Aldrin co-treated with Dieldrin] results in increased expression of PDGFRB mRNA (PMID 19422813)
- 2,2-(2-chlorophenyl-4'-chlorophenyl)-1,1-dichloroethene inhibits the reaction [Progesterone binds to PGR protein] (PMID 14579009)
- 2,2-(2-chlorophenyl-4'-chlorophenyl)-1,1-dichloroethene inhibits the reaction [Progesterone results in increased expression of PGR protein] (PMID 18262749)
